Organism: Homo sapiens
Category: Metabolite Pathway / Metabolic

## Proteins
Tyrosinase (TYR, P14679)

## Genes in the diagram
CSTB

## Compounds and other labels in the diagram
Amino acids; Protein

## References
PMID 1642278, PMID 1903356, PMID 2823263

Pathway: Tyrosinase Drug Metabolism (SMP0130324)